EC 2.3.1.313: NAD-dependent lipoamidase

Reaction catalysed:
- N(6)-[(R)-lipoyl]-L-lysyl-[protein] + NAD(+) + H2O = 2''-O-lipoyl-ADP-D-ribose + nicotinamide + L-lysyl-[protein]
Comments:
- The enzyme, a member of the sirtuin family, removes the lipoyl group from the dihydrolipoamide acyltransferase (E2) component of 2-oxo acid dehydrogenase complexes such as EC 1.2.1.104.
- The enzyme often has additional activities and can remove other modifications of lysine residues such as acetyl and biotinyl groups. cf. EC 3.5.1.138.
Class: Transferases (EC 2.-.-.-) > Acyltransferases (EC 2.3.-.-) > Transferring groups other than amino-acyl groups (EC 2.3.1.-)
Rhea reactions: N(6)-[(R)-lipoyl]-L-lysyl-[protein] + NAD(+) + H2O = 2''-O-lipoyl-ADP-D-ribose + nicotinamide + L-lysyl-[protein] (RHEA:63640)
Cofactors recorded on its proteins: Zn(2+) (3)

Swiss-Prot proteins (3 in 3 organisms):
- Bos taurus (Bovine): SIRT4 (Q1JQC6)
- Homo sapiens (Human): SIRT4 (Q9Y6E7)
- Mus musculus (Mouse): Sirt4 (Q8R216)
